(13Z)-3-oxodocosenoyl-CoA (cpd40378) in ModelSEED biochemistry

formula C43H70N7O18P3S, charge -4; SMILES CCCCCCCC/C=C\CCCCCCCCCC(=O)CC(=O)SCCNC(=O)CCNC(=O)[C@H](O)C(C)(C)COP(=O)([O-])OP(=O)([O-])OC[C@H]1O[C@@H](n2cnc3c(N)ncnc32)[C@H](O)[C@@H]1OP(=O)([O-])[O-]; InChIKey TWKFVJBYYSLPHE-SPZFTOIUSA-J

Synonyms: (13Z)-3-oxodocos-13-enoyl-CoA; (13Z)-3-oxodocosenoyl-coenzyme A; (13Z)-3-ketodocosenoyl-CoA(4-); (13Z)-3-ketodocosenoyl-coenzyme A(4-); (13Z)-3-oxodocosenoyl-coenzyme A(4-); 13cis-3-oxodocosenoyl-CoA; 3'-phosphonatoadenosine 5'-{3-[(3R)-3-hydroxy-2,2-dimethyl-4-({3-[(2-{[(13Z)-3-oxodocos-13-enoyl]sulfanyl}ethyl)amino]-3-oxopropyl}amino)-4-oxobutyl] diphosphate}; 3-keto-13Z-docosenoyl-CoA(4-)

MetaCyc CPD-22043; ChEBI 74070

Formed in:
- H+ + Malonyl-CoA + Icosenoyl-CoA <=> CoA + CO2 + (13Z)-3-oxodocosenoyl-CoA (rxn50513)
Consumed in:
- NADPH + H+ + (13Z)-3-oxodocosenoyl-CoA <=> NADP + (3R)-hydroxy-(13Z)-docosenoyl-CoA (rxn50954)